(S)-allantoin degradation in Salmonella typhi

Class: Nitrogen metabolism

Sub-pathway: allantoate from (S)-allantoin
Step 1 of 1: Allantoinase, gene allB (STY0571), UniProt Q8XGS6, EC 3.5.2.5
  (S)-allantoin + H2O = allantoate + H(+) [RHEA:17029]
  Cofactors: Zn(2+)
  Evidence for the pathway: by sequence model
